# RES complex
Organism: Saccharomyces cerevisiae S288C
Source: CYC2008 curated catalogue

Subunits:
1. BUD13
2. IST3
3. PML1

Method: Affinity Capture-MS
References: PMID 15565172